Organism: Xanthomonas euvesicatoria pv. vesicatoria (strain 85-10) (Xanthomonas campestris pv. vesicatoria)

Sub-pathway: L-leucine from 3-methyl-2-oxobutanoate
Step 1 of 4: 2-isopropylmalate synthase, gene leuA (XCV3583), UniProt Q3BPJ9, EC 2.3.3.13
  3-methyl-2-oxobutanoate + acetyl-CoA + H2O = (2S)-2-isopropylmalate + CoA + H(+) [RHEA:21524]
  Cofactors: Mn(2+)
  Location: Cytoplasm
  Function: Catalyzes the condensation of the acetyl group of acetyl-CoA with 3-methyl-2-oxobutanoate (2-ketoisovalerate) to form 3-carboxy-3-hydroxy-4-methylpentanoate (2-isopropylmalate).
  Evidence for the pathway: by sequence model
Step 2 of 4: 3-isopropylmalate dehydratase large subunit, gene leuC (XCV3586), UniProt Q3BPJ6, EC 4.2.1.33
  (2R,3S)-3-isopropylmalate = (2S)-2-isopropylmalate [RHEA:32287]
  Cofactors: [4Fe-4S] cluster
  Function: Catalyzes the isomerization between 2-isopropylmalate and 3-isopropylmalate, via the formation of 2-isopropylmaleate.
  Evidence for the pathway: by sequence model
Step 2 of 4: 3-isopropylmalate dehydratase small subunit, gene leuD (XCV3585), UniProt Q3BPJ7, EC 4.2.1.33
  (2R,3S)-3-isopropylmalate = (2S)-2-isopropylmalate [RHEA:32287]
  Evidence for the pathway: by sequence model
Step 3 of 4: 3-isopropylmalate dehydrogenase, gene leuB (XCV3584), UniProt Q3BPJ8, EC 1.1.1.85
  (2R,3S)-3-isopropylmalate + NAD(+) = 4-methyl-2-oxopentanoate + CO2 + NADH [RHEA:32271]
  Cofactors: Mg(2+), Mn(2+)
  Location: Cytoplasm
  Function: Catalyzes the oxidation of 3-carboxy-2-hydroxy-4-methylpentanoate (3-isopropylmalate) to 3-carboxy-4-methyl-2-oxopentanoate. The product decarboxylates to 4-methyl-2 oxopentanoate.
  Evidence for the pathway: by sequence model

Pathway: L-leucine biosynthesis (amino-acid biosynthesis) in Xanthomonas euvesicatoria pv. vesicatoria (strain 85-10) (Xanthomonas campestris pv. vesicatoria).
